Relations of Homo sapiens PPIAL4A in Comparative Toxicogenomics Database, through Pathway Commons
This database curates links between chemicals and genes. Its gene-to-gene pairs are inferred by rule, often only because both genes are linked to the same chemical, so the cited papers may not show a direct effect.

PPIAL4A has its expression controlled by INS [PMID 28628672].
PPIAL4A is affected by 17beta-estradiol [PMID 20823114, 23019147]; 3-isobutyl-1-methyl-7H-xanthine [PMID 28628672]; 3-methylcholanthrene [PMID 20348232]; beauvericin [PMID 32407736]; benzo[a]pyrene [PMID 27901495]; bisphenol A [PMID 28628672]; bucladesine [PMID 20823114]; cadmium atom [PMID 24376830]; chloropicrin [PMID 26352163, 28476498]; dexamethasone [PMID 28628672]; enniatin [PMID 32407736]; hydralazine [PMID 17183730]; indometacin [PMID 28628672]; medroxyprogesterone acetate [PMID 20823114]; sodium arsenite [PMID 25879800]; thapsigargin [PMID 22378314]; tunicamycin [PMID 22378314, 29453283]; valproic acid [PMID 17183730].
PPIAL4A is in a complex with AHR.